SMARCA5: innate immunity interactions
Curated in InnateDB. Organism: Homo sapiens.

- CDK2 physically associates with SMARCA5 (physical association). coimmunoprecipitation, embryonic stem cell line, PMID 21319273
- EEB physically associates with SMARCA5 (physical association). anti bait coimmunoprecipitation, epithelial cell, prostate gland, PMID 24457600
- RNF2 (RING1B) physically associates with SMARCA5 (physical association). anti bait coimmunoprecipitation, epithelial cell, prostate gland, PMID 24457600